parp3 (ZFIN:ZDB-GENE-030131-7435)
GO-CAM causal activity model. Organism: Danio rerio.

Annotated activities:
- parp3 acts causally upstream of or within ectodermal placode development [mutant phenotype: PMID 21264220]
- parp3 acts causally upstream of or within regulation of neural crest formation [mutant phenotype: PMID 21264220]